Pathway figure: RPLP0, regulated by c-Myc, facilitates HCC progression by reducing ROS levels and activating the JAK2/STAT3 signaling pathway
Paper: c-Myc-regulated RPLP0 via the ROS-mediated JAK2/STAT3 positive feedback loop facilitates hepatocellular carcinoma malignancy progression. Yanqiu Meng, et al. Int J Oncol. 2026 Jan;68(1). PMC12674198, F12
Automatic matches of the figure's words to Homo sapiens gene names (unchecked): RPLP0, JAK2, STAT3

Caption: RPLP0, regulated by c-Myc, facilitates HCC progression by reducing ROS levels and activating the JAK2/STAT3 signaling pathway. Functional model of the c-Myc/RPLP0/ROS/JAK2/STAT3 signaling axis. RPLP0, ribosomal protein lateral stalk subunit P0; HCC, hepatocellular carcinoma; ROS, reactive oxygen species
